Drug group: Norfloxacin
KEGG drug group DG00620

## Class
* Antibacterial
* DG01550  Quinolone
* DG01549  Fluoroquinolone
* Metabolizing enzyme substrate
* DG01892  CYP1A2 substrate
* Metabolizing enzyme inhibitor
* DG01634  CYP1A2 inhibitor
* DG02852  CYP3A/CYP3A4 inhibitor

## Members
* D00210  Norfloxacin (JP18/USP/INN)  <JP>
* D08287  Norfloxacin nicotinate

## Comment
* ATC code: J01MA06 S01AE02
